Curated chemical-gene interactions, Comparative Toxicogenomics Database
Organism: Rattus norvegicus

The compound results in increased expression of mRNA:
- Rgs7 (PMID 18976543)

Interactions in context:
- the compound inhibits the reaction [Cocaine results in increased expression of FOS protein] (PMID 16300424)
- alpha-cyano-(3,4-dihydroxy)-N-benzylcinnamide inhibits the reaction [[[the compound binds to and results in decreased activity of HTR2A protein] which results in increased phosphorylation of JAK2 protein] which results in increased expression of RGS7 protein] (PMID 18976543)
- the compound binds to and results in decreased activity of HTR2A protein (PMID 18976543)
- [the compound binds to and results in decreased activity of HTR2A protein] inhibits the reaction [SB 206553 results in increased susceptibility to Methamphetamine] (PMID 11751031)
- [[the compound binds to and results in decreased activity of HTR2A protein] which co-treated with GR 127935] results in decreased susceptibility to Methamphetamine (PMID 11751031)
- [the compound binds to and results in decreased activity of HTR2A protein] which results in increased phosphorylation of JAK2 protein (PMID 18976543)
- [[the compound binds to and results in decreased activity of HTR2A protein] which results in increased phosphorylation of JAK2 protein] which results in increased expression of RGS7 protein (PMID 18976543)

Effects on cell and tissue processes:
- the compound affects chemical synaptic transmission, in Prefrontal Cortex, Pyramidal Cells (PMID 12619040)
- the compound affects excitatory chemical synaptic transmission, in Cerebral Cortex, Neurons, Cells, Cultured (PMID 36738894)

Compound: volinanserin (MeSH C079049)
